MNXR196108: acridone synthase

Reaction: 3 malonyl-CoA + feruloyl-CoA = 3 CO2 + H(+) + homoeriodictyol chalcone + 4 CoA
Mass and charge balanced.
EC numbers: 2.3.1.159 (acridone synthase); 2.3.1.74 (chalcone synthase)

The same reaction in each source database:
- SABIO-RK 15562: 3 Malonyl-CoA + Feruloyl-CoA = 4 Coenzyme A + 3 CO2 + Homoeriodictyol chalcone
